EC 2.3.2.18: N-acetylmuramoyl-L-alanyl-D-glutamyl-L-lysyl-(N6-triglycine)-D-alanyl-D-alanine-diphosphoundecaprenyl-N-acetylglucosamine:glycine glycyltransferase (BRENDA)
Reaction: MurNAc-L-Ala-D-isoglutaminyl-L-Lys-(N6-tri-Gly)-D-Ala-D-Ala-diphospho-ditrans,octacis-undecaprenyl-GlcNAc + 2 glycyl-tRNAGly = MurNAc-L-Ala-D-isoglutaminyl-L-Lys-(N6-penta-Gly)-D-Ala-D-Ala-diphospho-ditrans,octacis-undecaprenyl-GlcNAc + 2 tRNAGly
Class: Transferases > Acyltransferases > Aminoacyltransferases
Synonyms: FemABX peptidyl transferase, FemB
KEGG pathways: Peptidoglycan biosynthesis
MetaCyc pathways: peptidoglycan cross-bridge biosynthesis I (S. aureus)

Tschierske, M.; Ehlert, K.; Stranden, A.M.; Berger-Bachi, B. Lif, the lysostaphin immunity factor, complements FemB in staphylococcal peptidoglycan interpeptide bridge formation (1997), FEMS Microbiol. Lett., 153, 261-264.
Organisms: Staphylococcus aureus
Variants: the lysostaphin immunity factor Lif is able to complement lack of FemB by inserting serine for glycine in the side chain. Methicillin resistance, which depends on functional FemA and FemB, is not complemented by Lif suggesting that serine-substituted side-chains are a lesser substrate for penicillin-binding protein PBP2' in methicillin resistance

Alborn, W.E., Jr.; Hoskins, J.; Unal, S.; Flokowitsch, J.E.; Hayes, C.A.; Dotzlaf, J.E.; Yeh, W.K.; Skatrud, P.L. Cloning and characterization of femA and femB from Staphylococcus epidermidis (1996), Gene, 180, 177-181.
Organisms: Staphylococcus epidermidis
Protein: femB (P95735)
Subunits: x * 49287, calculated
Molecular weight: 49287 Da (x * 49287, calculated)
pI: 6 (calculated)
Cloning: expression in Escherichia coli
Names used: FemB

Ehlert, K.; Schroder, W.; Labischinski, H. Specificities of FemA and FemB for different glycine residues: FemB cannot substitute for FemA in staphylococcal peptidoglycan pentaglycine side chain formation (1997), J. Bacteriol., 179, 7573-7576.
Organisms: Staphylococcus aureus
Function: physiological function (FemB is involved in the addition of exclusively glycine residues 4 and 5 to the staphylococcal interpeptide bridge. femA mutants leading to truncated proteins still produce intact FemB while exhibiting a phenotype identical to femAB double mutants, such as same muropeptide pattern. FemA is essential for the addition of glycine residues 2 and 3 only to the staphylococcal interpeptide bridge, and FemB cannot substitute for FemA)

Ton-That, H.; Labischinski, H.; Berger-Bachi, B.; Schneewind, O. Anchor structure of staphylococcal surface proteins. III. Role of the FemA, FemB, and FemX factors in anchoring surface proteins to the bacterial cell wall (1998), J. Biol. Chem., 273, 29143-29149.
Organisms: Staphylococcus aureus
Function: physiological function (surface protein is linked to tri- and monoglycyl cross-bridges of peptidoglycan isolated from femB and femA mutant staphylococci, respectively. Peptidoglycan analysis of a femAB mutant strain reveals the presence of pentaglycyl, tetraglycyl-monoseryl, and monoglycyl as well as small amounts of triglycyl cross-bridges. Analysis of anchor peptides shows that surface proteins are mostly linked to tetraglycylmonoseryl as well as pentaglycyl. The sortase activity of Staphylococcus aureus prefers cross-bridges containing five residues, but altered cell-wall cross-bridges can be linked to the COOH-terminal end of surface proteins)
Variants: in strains carrying mutations of FemA, femAB, or the femAX genes, the sorting reaction of surface proteins is significantly slowed. Strains carrying mutations in the fem genes display a decreased rate of surface protein precursor cleavage as compared with the wildtype strains, suggesting that the altered cross-bridges slow the anchoring of surface proteins

Rohrer, S.; Berger-Bachi, B. Application of a bacterial two-hybrid system for the analysis of protein-protein interactions between FemABX family proteins (2003), Microbiology, 149, 2733-2738.
Organisms: Staphylococcus aureus
Subunits: dimer (2 * 53400, SDS-PAGE); proteins FemA and FemB form homo- and heterodimers in vitro
Molecular weight: 53400 Da (2 * 53400, SDS-PAGE); 95400 Da (gel filtration)

Schneider, T.; Senn, M.M.; Berger-Bachi, B.; Tossi, A.; Sahl, H.G.; Wiedemann, I. In vitro assembly of a complete, pentaglycine interpeptide bridge containing cell wall precursor (lipid II-Gly5) of Staphylococcus aureus (2004), Mol. Microbiol., 53, 675-685.
Organisms: Staphylococcus aureus
Substrates and products: N-acetylmuramoyl-L-alanyl-D-isoglutaminyl-L-lysyl-(N6-triglycyl)-D-alanyl-D-alanine-diphosphoundecaprenyl-N-acetylglucosamine + 2 glycyl-tRNA -> N-acetylmuramoyl-L-alanyl-D-isoglutaminyl-L-lysyl-(N6-pentaglycyl)-D-alanyl-D-alanine-diphosphoundecaprenyl-N-acetylglucosamine + 2 tRNA (i.e. lipid II-Gly3. Enzyme is specific for lipid II-Gly3 as acceptor)
Function: physiological function (FemB catalyzes the third step in the synthesis of the pentaglycine interpeptide bridge crosslinking different glycan strands in Staphylococcus aureus. FemX adds the first glycine residue to MurNAc-L-Ala-D-Glu-(N6-Gly)L-Lys-D-Ala-D-Ala-diphosphoundecaprenyl-M-acetylglucosamine, i.e. lipid II. Addition of glycine residues 2, 3 and glycine residues 4, 5 is catalyzed by enzymes FemA and FemB, respectively. None of the FemABX enzymes requires the presence of one or two of the other Fem proteins for activity, rather, bridge formation is delayed in an in vitro system when all 3 enzymes are present)
Cloning: expression as His-tagged protein in Escherichia coli
Names used: FemB

Giannouli, S.; Labrou, M.; Kyritsis, A.; Ikonomidis, A.; Pournaras, S.; Stathopoulos, C.; Tsakris, A. Detection of mutations in the FemXAB protein family in oxacillin-susceptible mecA-positive Staphylococcus aureus clinical isolates (2010), J. Antimicrob. Chemother., 65, 626-633.
Organisms: Staphylococcus aureus
Protein: femB (D4N302) (clinical isolates MRSA252, SA 1306, SA 1326, SA 1552 and SA 4666)
Function: malfunction (decreased expression of the femB gene leads to reduced methicillin resistance)
Expression: femB gene expression is not upregulated in oxacillin susceptible methicillin-resistant OS-MRSA strains compared to low- and high-level methicillin-resistant MRSA control strains
Names used: FemB

Nega, M.; Dube, L.; Kull, M.; Ziebandt, A.K.; Ebner, P.; Albrecht, D.; Krismer, B.; Rosenstein, R.; Hecker, M.; Goetz, F. Secretome analysis revealed adaptive and non-adaptive responses of the Staphylococcus carnosus femB mutant (2015), Proteomics, 15, 1268-1279.
Organisms: Staphylococcus carnosus, Staphylococcus carnosus TM300
Natural substrates and products: MurNAc-L-Ala-D-isoglutaminyl-L-Lys-(N6-tri-Gly)-D-Ala-D-Ala-diphospho-ditrans,octacis-undecaprenyl-GlcNAc + glycyl-tRNAGly -> MurNAc-L-Ala-D-isoglutaminyl-L-Lys-(N6-penta-Gly)-D-Ala-D-Ala-diphospho-ditrans,octacis-undecaprenyl-GlcNAc + tRNAGly [Staphylococcus carnosus, Staphylococcus carnosus TM300]
Function: malfunction (a Staphylococcus carnosus femB deletion mutant is affected in growth and shows pleiotropic effects such as enhanced methicillin sensitivity, lysostaphin resistance, cell clustering, and decreased peptidoglycan crosslinking) [Staphylococcus carnosus]
Names used: FemABX peptidyl transferase [Staphylococcus carnosus]; FemB [Staphylococcus carnosus]